Organism: Shouchella clausii (strain KSM-K16) (Alkalihalobacillus clausii)

Sub-pathway: 2-hydroxy-3-oxobutyl phosphate from D-ribulose 5-phosphate
Step 1 of 1: Riboflavin biosynthesis protein RibBA, gene ribBA (ABC1812), UniProt Q5WH08, EC 4.1.99.12, 3.5.4.25
  D-ribulose 5-phosphate = (2S)-2-hydroxy-3-oxobutyl phosphate + formate + H(+) [RHEA:18457]
  GTP + 4 H2O = 2,5-diamino-6-hydroxy-4-(5-phosphoribosylamino)-pyrimidine + formate + 2 phosphate + 3 H(+) [RHEA:23704]
  Cofactors: Mg(2+), Mn(2+), Zn(2+)
  Evidence for the pathway: by sequence model

Sub-pathway: 5-amino-6-(D-ribitylamino)uracil from GTP
Step 1 of 4: Riboflavin biosynthesis protein RibBA, gene ribBA (ABC1812), UniProt Q5WH08, EC 4.1.99.12, 3.5.4.25
  D-ribulose 5-phosphate = (2S)-2-hydroxy-3-oxobutyl phosphate + formate + H(+) [RHEA:18457]
  GTP + 4 H2O = 2,5-diamino-6-hydroxy-4-(5-phosphoribosylamino)-pyrimidine + formate + 2 phosphate + 3 H(+) [RHEA:23704]
  Cofactors: Mg(2+), Mn(2+), Zn(2+)
  Function: Catalyzes the conversion of D-ribulose 5-phosphate to formate and 3,4-dihydroxy-2-butanone 4-phosphate.
  Function: Catalyzes the conversion of GTP to 2,5-diamino-6-ribosylamino-4(3H)-pyrimidinone 5'-phosphate (DARP), formate and pyrophosphate.
  Evidence for the pathway: by sequence model

Sub-pathway: riboflavin from 2-hydroxy-3-oxobutyl phosphate and 5-amino-6-(D-ribitylamino)uracil
Step 1 of 2: 6,7-dimethyl-8-ribityllumazine synthase, gene ribH (ABC1813), UniProt Q5WH07, EC 2.5.1.78
  (2S)-2-hydroxy-3-oxobutyl phosphate + 5-amino-6-(D-ribitylamino)uracil = 6,7-dimethyl-8-(1-D-ribityl)lumazine + phosphate + 2 H2O + H(+) [RHEA:26152]
  Evidence for the pathway: by sequence model

Pathway: riboflavin biosynthesis (cofactor biosynthesis) in Shouchella clausii (strain KSM-K16) (Alkalihalobacillus clausii).
